Relations of Homo sapiens HSPB2 in Comparative Toxicogenomics Database, through Pathway Commons

HSPB2 is affected by 17beta-estradiol [PMID 22574217]; 5-fluorouracil [PMID 18757417]; FR900359 [PMID 37730182]; SB 203580 [PMID 18757417]; Selenium [PMID 18997278]; aflatoxin B1 [PMID 21641981, 27153756]; bifenthrin [PMID 16271832]; bisphenol A [PMID 37567409]; cadmium atom [PMID 35301059, 37325564]; linalool [PMID 19922762]; malathion [PMID 19607909]; nickel atom [PMID 24768652, 25583101]; paracetamol [PMID 29067470, 33387578]; pirimicarb [PMID 16271832]; sunitinib [PMID 31533062]; tert-butyl hydroperoxide [PMID 15336504]; triclosan [PMID 30510588].